Fibroblast growth factor 1 (FGF1, UniProt P05230)

Organism: Homo sapiens

Function:
Plays an important role in the regulation of cell survival, cell division, angiogenesis, cell differentiation and cell migration. Functions as potent mitogen in vitro. Acts as a ligand for FGFR1 and integrins. Binds to FGFR1 in the presence of heparin leading to FGFR1 dimerization and activation via sequential autophosphorylation on tyrosine residues which act as docking sites for interacting proteins, leading to the activation of several signaling cascades. Binds to integrin ITGAV:ITGB3. Its binding to integrin, subsequent ternary complex formation with integrin and FGFR1, and the recruitment of PTPN11 to the complex are essential for FGF1 signaling. Induces the phosphorylation and activation of FGFR1, FRS2, MAPK3/ERK1, MAPK1/ERK2 and AKT1 (PubMed:18441324, PubMed:20422052). Can induce angiogenesis (PubMed:23469107).

Regulation:
Fibroblast growth factor 1 activates (+) Protein BTG2